Candidate Homo sapiens genes, from OCR of the figure and alias matching: S100A4, S100A6, SHH, GLI1, S100A2

Caption: Proposed signaling mechanisms of S100A8/A9 in pancreatic-cancer cells.S100A8/A9 could interact with RAGE, leading to the activation of MAP kinases and NF̃κB signaling. Depending of the status of Smad4 in the cells, S100A8/A9 has been shown to activate differentially AKT, NF-κB and the mTOR signaling pathway. S100A9 may form a heterocomplex with TGF-β, resulting in modulating the TGF-β signaling pathway. S100A9 could also promote tumor growth through the engagement of TLR4, as demonstrated in prostate tumors.
Paper: The role of S100 proteins and their receptor RAGE in pancreatic cancer. Estelle Leclerc, et al. Biochim Biophys Acta. ;1852(12):2706-2711. PMC4643662, Figure 2B
Pathway figure: Proposed signaling mechanisms of S100A8/A9 in pancreatic-cancer cells.S100A8/A9 could interact with RAGE, leading to the activation of MAP kinases and NF̃KB signaling
